Pathway: NAD(+) biosynthesis
Organism: Haloarcula marismortui (strain ATCC 43049 / DSM 3752 / JCM 8966 / VKM B-1809) (Halobacterium marismortui)

Class: Cofactor biosynthesis

Sub-pathway: NAD(+) from nicotinamide D-ribonucleotide
Step 1 of 1: Nicotinamide-nucleotide adenylyltransferase, gene rrnAC1913, UniProt Q5V117, EC 2.7.7.1
  beta-nicotinamide D-ribonucleotide + ATP + H(+) = diphosphate + NAD(+) [RHEA:21360]
  Location: Cytoplasm
  Evidence for the pathway: by sequence model

Sub-pathway: quinolinate from iminoaspartate
Step 1 of 1: Quinolinate synthase, gene nadA (rrnAC3410), UniProt Q5UXB3, EC 2.5.1.72
  iminosuccinate + dihydroxyacetone phosphate => quinolinate + phosphate + 2 H2O + H(+) [RHEA:25888]
  Cofactors: [4Fe-4S] cluster
  Location: Cytoplasm
  Evidence for the pathway: by sequence model
